EPHX4
Organism: Homo sapiens
Identifier: Q8IUS5
Protein name: Epoxide hydrolase 4

Regulation collected from pathway and interaction resources:
- E2F4 (Transcription factor E2F4) regulates transcription of EPHX4 [HTRIdb; PMID 17531812]
- FOXP3 (Forkhead box protein P3) regulates transcription of EPHX4 [HTRIdb; PMID 20554955]

Intercellular roles and location: intracellular, transmembrane, transmembrane predicted